INHBs (Inhibin beta homologs)
Signalling relations curated in SPIKE. Organism: Homo sapiens.
INHBA and INHBB are subunits of both activin and inhibin, two closely related glycoproteins with opposing biological effects.The INHBC encodes for Inhibin beta C chain, (Inhibin is a member of the TGF-beta superfamily). The beta C subunit forms heterodimers with beta A and beta B subunits.

Family with members: INHBA, INHBB, INHBC, INHBE